# cbpA-cbpM

Organism: Escherichia coli K-12 MG1655
Source: RegulonDB 14.5
Location: 1062550-1063775, reverse strand
Promoter sequences: the transcription start is the capital letter

Genes in order:
1. cbpA (b1000): curved DNA-binding protein
2. cbpM (b0999): chaperone modulator CbpM

Transcription units:
- cbpA, cbpM, from promoter cbpAp2 (sigma38), start -53 from cbpA, sequence tttcaataacatattctgtgttggcatatgaaattttgaggattaccctacacttataggAgttaccttacaggggttcct. Weak evidence, PMID 15184371, 18502857.
- cbpA, cbpM, from promoter cbpAp6 (sigma70), start -262 from cbpA, sequence ttccaggcctgtttcaaataattatttgcagtgcaactaattccatgtatattactacccAtatatagcgtctataaaatt; repressed by Fis. Weak evidence, PMID 15184371.
- cbpA, cbpM, from promoter cbpAp4 (sigma70), start -144 from cbpA, sequence tggttcaactatcaaaaatcgctcaccctttttcacctgtttaaaatatgttcagcaaccCatcttgatggcgacctcctc; repressed by Fis. Weak evidence, PMID 15184371.
- cbpA, cbpM, from promoter cbpAp (sigma38), start -262 from cbpA, sequence ttccaggcctgtttcaaataattatttgcagtgcaactaattccatgtatattactacccAtatatagcgtctataaaatt; repressed by Fis. Weak evidence, PMID 15184371.
- cbpA, cbpM, from promoter cbpAp1 (sigma70), start -58 from cbpA, sequence gatgatttcaataacatattctgtgttggcatatgaaattttgaggattaccctacacttAtaggagttaccttacagggg; activated by ppGpp. Weak evidence, PMID 15184371, 7997164.
